Organism: Homo sapiens
Source: CORUM
Purification: affinity chromatography technology
Reference: PMID 11239445

Subunits (3):
- HCST (hematopoietic cell signal transducer): Hematopoietic cell signal transducer
- KLRK1 (killer cell lectin like receptor K1): NKG2-D type II integral membrane protein
- MICA (MHC class I polypeptide-related sequence A): MHC class I polypeptide-related sequence A

Complex: MICA-KLRK1-HCST complex
Functions: immune response
